NT5C3A (Homo sapiens): relations recorded in HumanCyc
Pathway Commons derived these pairs by rule from the database's reactions. Any PMIDs belong to those reactions, and may not test the pair.

NT5C3A catalyses a step that follows the step catalysed by AACS; AARS1; AARS2; ACSBG1; ACSBG2; ACSF3 [PMID 21846720]; ACSL1 [PMID 10548543]; ACSL3; ACSL6 [PMID 15655248]; ACSM1 [PMID 10434065, 11470804]; ACSM3; ACSM4; ACSM5; ACSM6; ACSS1; ACSS2 [PMID 10843999]; ACSS3; ADPGK; ADPRM; ADSL [PMID 16973378]; APRT [PMID 7056730]; ASNS [PMID 2564390]; ASS1 [PMID 518841, 6766737]; BPNT1 [PMID 10224133]; BPNT2 [PMID 21549350].
NT5C3A catalyses a step that follows the step catalysed by CARS1; CARS2; CTU1 [PMID 19151091]; CTU2 [PMID 19151091]; DARS1; DARS2; EARS2; ENPP1 [PMID 692402, 6778226, 11795870]; ENPP3; ENTPD1 [PMID 692402, 6778226, 8529670, 8955160, 9676430]; ENTPD3 [PMID 692402, 6778226, 8955160, 9676430]; ENTPD8; EPRS1 [PMID 1556743, 1988429, 2227938, 3290852, 8188258]; FARS2; FARSA; FARSB; FHIT; GARS1; GMPS [PMID 8089153]; GPHN [PMID 11095995]; HARS1; HARS2; IARS1; IARS2; KARS1.
NT5C3A catalyses a step that follows the step catalysed by LARS1; LARS2; MARS1; MARS2; NADSYN1 [PMID 12547821]; NARS1; NARS2; NUDT5; NUDT9; PARS2; PPCS [PMID 11923312]; PRPS1 [PMID 8253776]; PRPS1L1; PRPS2 [PMID 8253776]; QARS1; RARS1; RARS2; SARS1; SARS2; SEPHS1; SEPHS2; SLC27A2 [PMID 10198260, 21683154]; SLC27A4 [PMID 15653672]; SLC27A5; TARS1.
NT5C3A catalyses a step that follows the step catalysed by TARS2; TARS3; TKFC [PMID 4688871]; TPK1; TRPM2; VARS1; VARS2; WARS1; WARS2; YARS1; YARS2.
NT5C3A controls consumption of nucleoside 5'-monophosphate.
NT5C3A controls production of ribonucleoside.